EC 1.11.1.14: lignin peroxidase

Reaction catalysed:
- 1-(3,4-dimethoxyphenyl)-2-(2-methoxyphenoxy)propane-1,3-diol + H2O2 = 3,4-dimethoxybenzaldehyde + guaiacol + glycolaldehyde + H2O
- 2 (3,4-dimethoxyphenyl)methanol + H2O2 = 2 (3,4-dimethoxyphenyl)methanol radical + 2 H2O
Other names: diarylpropane oxygenase; diarylpropane peroxidase; ligninase I; LiP
Comments:
- Involved in the oxidative breakdown of lignin by white-rot basidiomycete fungi.
- The reaction involves an initial oxidation of the heme iron by hydrogen peroxide, forming compound I (Fe(IV)=O radical cation) at the active site.
- A single one-electron reduction of compound I by an electron derived from a substrate molecule yields compound II (Fe(IV)=O non-radical cation), followed by a second one-electron transfer that returns the enzyme to the ferric oxidation state.
- The electron transfer events convert the substrate molecule into a transient cation radical intermediate that fragments spontaneously.
- The enzyme can act on a wide range of aromatic compounds, including methoxybenzenes and nonphenolic beta-O-4 linked arylglycerol beta-aryl ethers, but cannot act directly on the lignin molecule, which is too large to fit into the active site.
- However larger lignin molecules can be degraded in the presence of veratryl alcohol.
- It has been suggested that the free radical that is formed when the enzyme acts on veratryl alcohol can diffuse into the lignified cell wall, where it oxidizes lignin and other organic substrates.
- In the presence of high concentration of hydrogen peroxide and lack of substrate, the enzyme forms a catalytically inactive form (compound III).
- This form can be rescued by interaction with two molecules of the free radical products.
- In the case of veratryl alcohol, such an interaction yields two molecules of veratryl aldehyde.
Class: Oxidoreductases (EC 1.-.-.-) > Acting on a peroxide as acceptor (EC 1.11.-.-) > Peroxidases (EC 1.11.1.-)
Rhea reactions: 2 (3,4-dimethoxyphenyl)methanol + H2O2 = 2 (3,4-dimethoxyphenyl)methanol radical + 2 H2O (RHEA:30271); 1-(3,4-dimethoxyphenyl)-2-(2-methoxyphenoxy)propane-1,3-diol + H2O2 = 3,4-dimethoxybenzaldehyde + guaiacol + glycolaldehyde + H2O (RHEA:48004)
Cofactors recorded on its proteins: Ca(2+) (10), heme b (10)
Pathways recorded on its proteins:
- Secondary metabolite metabolism; lignin degradation (12)

Swiss-Prot proteins (12 in 3 organisms):
- Phanerodontia chrysosporium (White-rot fungus) (Sporotrichum pruinosum): GLG2 (P49012), GLG3 (P21764), GLG4 (P11542), GLG5 (P11543), GLG6 (P50622), LPOA (P06181), LIPA (P31837), LIPB (P31838)
- Phlebia radiata (Wrinkled crust fungus): P20010
- Trametes versicolor (White-rot fungus) (Coriolus versicolor): P20011, P20012, P20013
